ING5 (inhibitor of growth family, member 5)
Signalling relations curated in SPIKE. Organism: Homo sapiens.

- Member of: ING5-MYST2 (complex); ING5-MYST3 (complex); ING6-MYST4 (complex)
- Interacts with: TADA3 (IP) [PMID 15383276, 16713569]; APC (Y2H) [PMID 20936779]; MCM6 (IP) [PMID 16189514]; TP53 (IP) [PMID 16713569]; H3K4-met (CHIP) [PMID 18682256]; GCSH (IP) [PMID 16169070]; BARD1 (IP) [PMID 15383276, 16713569]; PCM1 (IP) [PMID 16189514]; VIM (IP) [PMID 15383276, 16713569]; NAV2 (IP) [PMID 16189514]; APLP1 (IP) [PMID 15383276, 16713569]